salicylamide
Canis lupus familiaris, Comparative Toxicogenomics Database, MeSH C031060

Interactions in context:
- [salicylamide binds to and results in decreased activity of AHR protein] which results in decreased susceptibility to prochloraz (PMID 24389113)
- [salicylamide binds to and results in decreased activity of AHR protein] which results in decreased susceptibility to Tetrachlorodibenzodioxin (PMID 24389113)
